MNXR120022: reaction in the MetaNetX namespace

Reaction: (S)-malate = oxaloacetate + 2 e(-)
Not balanced or not checked.

The same reaction in each source database:
- MetaCyc RXN-16329: oxaloacetate + 2 H+ + 2 E- => (S)-malate
- ModelSEED rxn41703: Oxaloacetate + 2 H+ + 2 e- = L-Malate
